# P4/MPA to membrane-initiated progesterone signaling pathway
KEGG network element N01357, Homo sapiens
Type: Env factor

## Definition
(P4,MPA) -> mPR -> PI3K -> PIP3 -> AKT

## Steps
1. (P4,MPA) (Progesterone, Medroxyprogesterone acetate) activates mPR (PAQR7, PAQR8, PAQR5).
2. mPR activates PI3K (PIK3CA, PIK3CB, PIK3CD).
3. PI3K leads to PIP3 (Phosphatidylinositol-3, 4, 5-trisphosphate).
4. PIP3 activates AKT (AKT1, AKT2, AKT3).

## Perturbants
* C00410 (P4)  Progesterone
* C08150 (MPA)  Medroxyprogesterone acetate

## Metabolites
* Phosphatidylinositol-3,4,5-trisphosphate (C05981)

## Genes
* PAQR7; progestin and adipoQ receptor family member 7 (GeneID 164091)
* PAQR8; progestin and adipoQ receptor family member 8 (GeneID 85315)
* PAQR5; progestin and adipoQ receptor family member 5 (GeneID 54852)
* PIK3CA; phosphatidylinositol-4,5-bisphosphate 3-kinase catalytic subunit alpha (GeneID 5290)
* PIK3CB; phosphatidylinositol-4,5-bisphosphate 3-kinase catalytic subunit beta (GeneID 5291)
* PIK3CD; phosphatidylinositol-4,5-bisphosphate 3-kinase catalytic subunit delta (GeneID 5293)
* AKT1; AKT serine/threonine kinase 1 (GeneID 207)
* AKT2; AKT serine/threonine kinase 2 (GeneID 208)
* AKT3; AKT serine/threonine kinase 3 (GeneID 10000)

## Network maps
* PI3K signaling (cancer) (nt06214)

## Pathways
* Chemical carcinogenesis - receptor activation (hsa05207)

## Diseases
* Breast cancer (H00031)

## References
* Valadez-Cosmes P et al. Membrane progesterone receptors in reproduction and cancer. Mol Cell Endocrinol 434:166-75 (2016) doi:10.1016/j.mce.2016.06.027
* Dressing GE et al. Membrane progesterone receptors (mPRs) mediate progestin induced antimorbidity in breast cancer cells and are expressed in human breast tumors. Horm Cancer 3:101-12 (2012) doi:10.1007/s12672-012-0106-x
* Vares G et al. Progesterone generates cancer stem cells through membrane progesterone receptor-triggered signaling in basal-like human mammary cells. Cancer Lett 362:167-73 (2015) doi:10.1016/j.canlet.2015.03.030
* Chen B et al. Involvement of the Estrogen and Progesterone Axis in Cancer Stemness: Elucidating Molecular Mechanisms and Clinical Significance. Front Oncol 10:1657 (2020) doi:10.3389/fonc.2020.01657
* Boonyaratanakornkit V et al. Extranuclear signaling by sex steroid receptors and clinical implications in breast cancer. Mol Cell Endocrinol 466:51-72 (2018) doi:10.1016/j.mce.2017.11.010
